ZDHHC17, zinc finger, DHHC-type containing 17 (Homo sapiens)

Lipid-related gene in the LIPID MAPS Proteome Database (LMP000351). Gene ID 23390. UniProt Q8IUH5.

Synonyms: HIP14; HIP3; HYPH
Alternate names: palmitoyltransferase ZDHHC17; HIP-3; HIP-14; DHHC-17; huntingtin yeast partner H; Huntingtin interacting protein H; huntingtin interacting protein 3; huntingtin-interacting protein 3; huntingtin-interacting protein H; huntingtin interacting protein 14; huntingtin-interacting protein 14; putative MAPK-activating protein PM11; zinc finger, DHHC domain containing 17; putative NF-kappa-B-activating protein 205; zinc finger DHHC domain-containing protein 17
Map Location: 12q21.2
EC Number: 2.3.1.225
Biophysicochemical Properties: Kinetic parameters: KM=0.87 mM for for magnesium ions;
Catalytic Activity: Palmitoyl-CoA + [protein]-L-cysteine = [protein]-S-palmitoyl-L-cysteine + CoA.
Function: Palmitoyltransferase specific for a subset of neuronal proteins, including SNAP25, DLG4/PSD95, GAD2, SYT1 and HD. Palmitoylates MPP1 in erythrocytes. May be involved in the sorting or targeting of critical proteins involved in the initiating events of endocytosis at the plasma membrane. Has transforming activity. Mediates Mg(2+) transport. {ECO
Ptm: Autopalmitoylated. Autopalmitoylation has a regulatory role in ZDHHC17-mediated Mg(2+) transport.
Similarity: Belongs to the DHHC palmitoyltransferase family. AKR/ZDHHC17 subfamily.
Similarity: Contains 1 DHHC-type zinc finger.
Similarity: Contains 5 ANK repeats. {ECO
Subcellular Location: Golgi apparatus membrane; Multi-pass membrane protein. Cytoplasmic vesicle membrane; Multi-pass membrane protein. Note=Low extracellular Mg(2+) induces increase in Golgi and in post-Golgi membrane vesicles.
Subunit: Interacts (via ANK repeats) with HD. This interaction is inversely correlated to the length of the polyglutamine tract added to the huntingtin protein in Huntington disease.
Tissue Specificity: Expressed in all brain regions. Expression is highest in the cortex, cerebellum, occipital lobe and caudate and lowest in the spinal cord. Expression is also seen in testis, pancreas, heart and kidney. ZDHHC17 is the only palmitoyltransferase in erythrocytes.
GO function: identical protein binding (IPI); magnesium ion transmembrane transporter activity (IDA); palmitoyltransferase activity (IDA); protein-cysteine S-palmitoyltransferase activity (IDA); signal transducer activity (IMP); zinc ion binding (IEA)
GO process: lipoprotein transport (IDA); magnesium ion transport (IDA); positive regulation of I-kappaB kinase/NF-kappaB signaling (IMP); protein palmitoylation (IDA); signal transduction (IMP)
GO component: cytoplasm (IDA); Golgi apparatus (IDA); Golgi-associated vesicle membrane (IDA); Golgi membrane (IDA); integral component of membrane (IEA); intracellular membrane-bounded organelle (IDA)
Domains: Ankyrin repeat; Ankyrin repeat-containing domain; Zinc finger, DHHC-type, palmitoyltransferase